SynGO synapse annotation of Snap23
GO-CAM causal activity model. Organism: Rattus norvegicus.
Rationale: SNAP-23 is enriched at excitatory synapses on dendritic spines co-localizing with PSD-95 and Shank. Surface NMDA receptors are reduced in SNAP-23+/- mice. Knockdown of SNAP-23 causes a reduction in NMDA-evoked currents and NMDA EPSCs in CA1 pyramidal neurons. Experimental description: M&M Fig2A-E :"Primary hippocampal neurons were prepared from E18 Sprague-Dawley **rats** .." M&M Fig2F : "Postembedding immunogold labeling utilized established methods41-44. Briefly, **rats** were perfused "
Gene products: Snap23

Annotated activities:
1. activity of Snap23 [cell-based assay, confocal microscopy, electron microscopy, immunodetection assay: PMID 20118925]
   occurs in: postsynapse (part of glutamatergic synapse (part of hippocampal formation)) [PMID 20118925]